Pathway figure: Fates of intestinal lipids mobilized from temporal storage
Paper: When fat meets the gut—focus on intestinal lipid handling in metabolic health and disease. Magdalena Wit, et al. EMBO Mol Med. 2022 May;14(5):e14742. PMC9081902, F5

Caption: A pool of triglycerides (TG) resynthesized from the apically delivered free fatty acids (FA) is directed for storage in cytosolic lipid droplets (LD). Hydrolysis of TG in LD is mediated by several lipases: adipose triglyceride lipase (ATGL), hormone‐sensitive lipase (HSL), and monoacylglycerol lipase (MGL). ATGL preferentially hydrolyzes lipids derived from the blood (via basolateral membrane of the enterocyte) and cleaved FAs are directed toward mitochondria for oxidation. Carboxylesterase 2c (CES2C)‐mediated TG lipolysis also provides FAs for mitochondrial energy production, while the other product, diacylglycerol (DG), is designated for chylomicron (CM) synthesis. Another pathway leading to LD catabolism is lipophagy. Lysosomal acid lipase (LAL) digests TG within autophagosomes and released FA serve as a substrate in various metabolic pathways. Hypothesized toxicity of FA extensive LD mobilization results in elevated FA concentration—potential toxic outcomes of that event are discussed in the relevant chapter.
